MNXR155239: CDP-choline: diacylglycerol choline phosphotransferase (22:6(4Z,7Z,10Z,13Z,16Z,19Z)/16:1(9Z))

Reaction: 1,2-Diacyl-sn-glycerol(22:6(4Z,7Z,10Z,13Z,16Z,19Z)/16:1(9Z)) (MNXM1091578) + CDP-choline (MNXM1103046) = Phosphatidylcholine(22:6(4Z,7Z,10Z,13Z,16Z,19Z)/16:1(9Z)) (MNXM1093811) + CMP (MNXM1103302)
Not balanced or not checked.
Compounds:
- 1,2-Diacyl-sn-glycerol(22:6(4Z,7Z,10Z,13Z,16Z,19Z)/16:1(9Z)) (MNXM1091578; biggM:12dgr226n31619Z)
- CDP-choline (MNXM1103046; chebi:58779), C14H25N4O11P2, charge -1, SMILES C[N+](C)(C)CCOP(=O)([O-])OP(=O)([O-])OC[C@H]1O[C@@H](N2C=CC(N)=NC2=O)[C@H](O)[C@@H]1O
- Phosphatidylcholine(22:6(4Z,7Z,10Z,13Z,16Z,19Z)/16:1(9Z)) (MNXM1093811; biggM:pc226n31619Z)
- CMP (MNXM1103302; chebi:60377), C9H12N3O8P, charge -2, SMILES NC1=NC(=O)N([C@@H]2O[C@H](COP(=O)([O-])[O-])[C@@H](O)[C@H]2O)C=C1

The same reaction in each source database:
- BiGG CHOPT_DHA_HDE_c (CDP-choline: diacylglycerol choline phosphotransferase (22:6(4Z,7Z,10Z,13Z,16Z,19Z)/16:1(9Z))): CMP C9H12N3O8P + H+ + Phosphatidylcholine(22:6(4Z,7Z,10Z,13Z,16Z,19Z)/16:1(9Z)) = CDPcholine C14H25N4O11P2 + 1,2-Diacyl-sn-glycerol(22:6(4Z,7Z,10Z,13Z,16Z,19Z)/16:1(9Z))
